MNXR133751: alpha-amylase

Reaction: 4,6-O-Benzylidene-4-nitrophenyl-alpha-D-maltoheptaoside (MNXM166290) + H2O (WATER) = 4,6-O-Benzylidene-alpha-D-maltoheptaoside (MNXM166291) + 4-nitrophenol (MNXM526)
Not balanced or not checked.
Compounds:
- 4,6-O-Benzylidene-4-nitrophenyl-alpha-D-maltoheptaoside (MNXM166290; sabiorkM:22789)
- H2O (WATER; mnx:WATER), H2O, charge 0, SMILES [H]O[H]
- 4,6-O-Benzylidene-alpha-D-maltoheptaoside (MNXM166291; sabiorkM:22790)
- 4-nitrophenol (MNXM526; chebi:57917), C6H4NO3, charge -1, SMILES O=[N+]([O-])C1=CC=C([O-])C=C1
EC numbers: 3.2.1.1 (alpha-amylase)

The same reaction in each source database:
- SABIO-RK 8190: H2O + 4,6-O-Benzylidene-4-nitrophenyl-alpha-D-maltoheptaoside = p-Nitrophenol + 4,6-O-Benzylidene-alpha-D-maltoheptaoside
